MNXR117398: cyclomaltodextrin glucanotransferase

Reaction: cyclodextrin = starch
Not balanced or not checked.
Compounds:
- cyclodextrin (MNXM48103; chebi:23456)
- starch (MNXM725911; metacycM:Starch)
EC numbers: 2.4.1.19 (cyclomaltodextrin glucanotransferase)

The same reaction in each source database:
- MetaCyc RXN-12181: starch => a cyclodextrin
